Liarozole hydrochloride (USAN)
KEGG drug D03784

Properties
* Formula: C17H13ClN4. HCl
* Exact mass: 344.0596
* Mol weight: 345.2259

Efficacy
* Antineoplastic, Estrogen biosynthesis inhibitor

Targets
* CYP19A1 (ARO)

Pathways of the targets
* Steroid hormone biosynthesis (hsa00140)

Class
* Antineoplastic
* DG01596  Aromatase inhibitor

Classification
* Drug groups > Antineoplastic > DG01596  Aromatase inhibitor > DG01293  Liarozole
* Target-based classification of drugs > Enzymes > Oxidoreductases (EC1) > Cytochrome P450 > CYP19A1 (ARO)

Comment
* Aromatase inhibitor
* Chemical structure group: DG01293

Cross-references
* CAS: 145858-50-0
* PubChem: 17397872
* LigandBox: D03784
